Toll-like receptor signalling network (Oda and Kitano) (part 3 of 4)
published molecular map. Organism: Homo sapiens.

- Complex (NF-kappa B (p50)/NF-kappa B (p65)/ Ikappa B_beta) (NF-kappa B (p50):NF-kappa B (p65):Ikappa B_beta {phosphorylated at S19, phosphorylated at S23}) => Complex (NF-kappa B (p50)/NF-kappa B (p65)/ Ikappa B_beta) (NF-kappa B (p50):NF-kappa B (p65):Ikappa B_beta {phosphorylated at S19, phosphorylated at S23, ubiquitinated}) (catalysed by beta TrCP2; Notes by CellDesigner; PMID 10321728, 10514424, 9351830, 11571291, 15371334)
- Complex (NF-kappa B (p50)/NF-kappa B (p65)/ Ikappa B_beta) (NF-kappa B (p50):NF-kappa B (p65):Ikappa B_beta {phosphorylated at S19, phosphorylated at S23, ubiquitinated}) => Ikappa B_beta {phosphorylated at S19, phosphorylated at S23, ubiquitinated} + Complex (NF-kappa B (p50)/NF-kappa B (p65)) (NF-kappa B (p50):NF-kappa B (p65)) (dissociation; Notes by CellDesigner; PMID 15371334)
- Ikappa B_beta {phosphorylated at S19, phosphorylated at S23, ubiquitinated} => (degraded)
- Complex (NF-kappa B (p50)/NF-kappa B (p65)/ PKAc/Ikappa Balpha Ikappa B_beta) (NF-kappa B (p50):NF-kappa B (p65):PKAc:Ikappa Balpha Ikappa B_beta) => Complex (NF-kappa B (p50)/NF-kappa B (p65)/ PKAc) (NF-kappa B (p50):NF-kappa B (p65):PKAc {active}) + Ikappa Balpha Ikappa B_beta {phosphorylated, ubiquitinated} (several steps; Notes by CellDesigner; PMID 9150141)
- Ikappa Balpha Ikappa B_beta {phosphorylated, ubiquitinated} => (degraded)
- Complex (NF-kappa B (p50)/NF-kappa B (p65)/ PKAc) (NF-kappa B (p50):NF-kappa B (p65):PKAc {active}) => Complex (NF-kappa B (p50)/NF-kappa B (p65)) (NF-kappa B (p50):NF-kappa B (p65) {phosphorylated at S276}) + PKAc {active} (dissociation; catalysed by Complex (NF-kappa B (p50)/NF-kappa B (p65)/ PKAc) (NF-kappa B (p50):NF-kappa B (p65):PKAc {active}); Notes by CellDesigner; PMID 15371334)
- Complex (NF-kappa B (p50)/NF-kappa B (p65)) (NF-kappa B (p50):NF-kappa B (p65) {phosphorylated at S276}) => Complex (NF-kappa B (p50)/NF-kappa B (p65)) (NF-kappa B (p50):NF-kappa B (p65) {phosphorylated at S276, phosphorylated at S311, phosphorylated at S536, phosphorylated at S529}) {active} (uncertain step; possibly catalysed by importin alpha 3, importin alpha 4; Notes by CellDesigner; PMID 8336714, 15210811, 11101877, 15140579, 10224130, 12759443, 12628924, 11684013, 9405476, 10938077, 10894547, 12065308, 10990461, 15371334, 15677444, 15749833)
- MKK1 => MKK1 {phosphorylated at S218, phosphorylated at S222, active} (catalysed by TPL2 (p58) {phosphorylated at T290, active}, MEKK1 {active}; inhibited by RKIP; Notes by CellDesigner; PMID 11585904, 7624324, 11163183)
- TPL2 (p58) {phosphorylated at T290, active} => (degraded) (Notes by CellDesigner; PMID 15699325)
- TPL2 (p58) {phosphorylated at T290, active} + KSR2 => Complex (KSR2/TPL2 (p58)) (KSR2:TPL2 (p58) {phosphorylated at T290}) (association; Notes by CellDesigner; PMID 12975377)
- ERK1 ERK2 => ERK1 ERK2 {phosphorylated at T183, phosphorylated at Y185, active} (catalysed by MKK1 {phosphorylated at S218, phosphorylated at S222, active}, Complex (TRIP6/RIP2/ NOD1*) (TRIP6:RIP2:NOD1 {active}); Notes by CellDesigner; PMID 15657077)
- ERK1 ERK2 {phosphorylated at T183, phosphorylated at Y185, active} => 2xERK1 ERK2 {phosphorylated at T183, phosphorylated at Y185, active} (Notes by CellDesigner; PMID 10508167)
- Mnk1 => Mnk1 {phosphorylated, active} (catalysed by ERK1 ERK2 {phosphorylated at T183, phosphorylated at Y185, active}, p38beta 2MAPK {phosphorylated at T180, phosphorylated at Y182, active}, p38alpha MAPK {phosphorylated at T180, phosphorylated at Y182, active}; Notes by CellDesigner; PMID 9155017, 9155018)
- Mnk2 => Mnk2 {phosphorylated, active} (catalysed by ERK1 ERK2 {phosphorylated at T183, phosphorylated at Y185, active}; Notes by CellDesigner; PMID 9155017)
- MBP => MBP {phosphorylated} (catalysed by ERK1 ERK2 {phosphorylated at T183, phosphorylated at Y185, active}, p38beta 2MAPK {phosphorylated at T180, phosphorylated at Y182, active}, p38alpha MAPK {phosphorylated at T180, phosphorylated at Y182, active}; Notes by CellDesigner; PMID 9207191, 1705548)
- 2xERK1 ERK2 {phosphorylated at T183, phosphorylated at Y185, active} => 2xERK1 ERK2 {phosphorylated at T183, phosphorylated at Y185, active} (transport; Notes by CellDesigner; PMID 10508167, 1545823, 8394846, 8394845)
- 2xERK1 ERK2 {phosphorylated at T183, phosphorylated at Y185, active} => 2xERK1 ERK2 (catalysed by MKP; Notes by CellDesigner; PMID 8221888)
- c-Myc => c-Myc {phosphorylated at T58, phosphorylated at S62, active} (catalysed by 2xERK1 ERK2 {phosphorylated at T183, phosphorylated at Y185, active}; Notes by CellDesigner; PMID 1748630, 8386367)
- c-Myc {phosphorylated at T58, phosphorylated at S62, active} catalyses cell cycle
- eIF-4E => eIF-4E {phosphorylated at S209} (catalysed by Mnk1 {phosphorylated, active}; Notes by CellDesigner; PMID 9155017)
- eIF-4E {phosphorylated at S209} catalyses translation
- Complex (NF-kappa B (p50)/NF-kappa B1 (p105)) (NF-kappa B (p50):NF-kappa B1 (p105)) => NF-kappa B (p50) + NF-kappa B1 (p105) (dissociation; catalysed by Bcl-3; Notes by CellDesigner; PMID 9218802)
- Ikappa B_alpha mRNA => Ikappa B_alpha (several steps)
- Ikappa B_alpha => Ikappa B_alpha (transport; Notes by CellDesigner; PMID 9057089)
- IL-1_alpha gene => IL-1_alpha mRNA
- IL-1_alpha mRNA => pre IL-1_alpha (several steps)
- pre IL-1_alpha => IL-1RI ligand [cytoplasm] (Notes by CellDesigner; PMID 2950091)
- pre IL-1_alpha => IL-1_alpha (catalysed by Complex (calpain/Ca2+) (calpain:Ca2+) {active}; possibly catalysed by ICE; Notes by CellDesigner; PMID 2115174, 2061304, 7535475, 7499244)
- IL-1RI ligand [cytoplasm] + IL-1RI => Complex (IL-1RI ligand/IL-1RI) (IL-1RI ligand:IL-1RI) (association; inhibited by sIL-1RII [cytoplasm], sIL-1RI [cytoplasm], IL-1RII, IL-1ra; Notes by CellDesigner; PMID 2969618, 1833184, 7848516, 11377293, 7727687, 12421671)
- IL-1RAcP + Complex (IL-1RI ligand/IL-1RI) (IL-1RI ligand:IL-1RI) => Complex (IL-1RI ligand/IL-1RI/ IL-1RAcP) (IL-1RI ligand:IL-1RI:IL-1RAcP) {active} (association; Notes by CellDesigner; PMID 7775431)
- TIR domain + 2xMyD88 => Complex (TIR domain/MyD88) (TIR domain:2xMyD88) (association; catalysed by Complex (TLR1/TLR10/ TLR1/10 ligand) (TLR1:TLR10:TLR1/10 ligand) {active}, Complex (TLR2/TLR10/ TLR2/10 ligand) (TLR2:TLR10:TLR2/10 ligand) {active}, Complex (TLR10/TLR10 ligand) (2xTLR10 {active}:TLR10 ligand) {active}, Complex (TLR11/TLR11 ligand) (2xTLR11 {active}:TLR11 ligand) {active}, Complex (TLR5/TLR5 ligand) (2xTLR5 {active}:TLR5 ligand), Complex (TLR9/TLR9 ligand) (2xTLR9 {active}:TLR9 ligand) [late_endosome], Complex (TLR7/TLR7 ligand) (2xTLR7 {active}:TLR7 ligand) {active} [endosome], Complex (TLR8/TLR8 ligand) (2xTLR8 {active}:TLR8 ligand) {active} [endosome], Complex (IL-1RI ligand/IL-1RI/ IL-1RAcP) (IL-1RI ligand:IL-1RI:IL-1RAcP) {active}; Notes by CellDesigner; PMID 11323673, 12447442, 15001781, 15860593, 9430229, 9371760, 12447441)
- Complex (IL-1RI ligand/IL-1RI/ IL-1RAcP) (IL-1RI ligand:IL-1RI:IL-1RAcP) {active} => Complex (IL-1RI ligand/IL-1RI/ IL-1RAcP) (IL-1RI ligand:IL-1RI {phosphorylated at Y479}:IL-1RAcP) {active} (uncertain step; Notes by CellDesigner; PMID 9821957)
- Complex (RhoA/GTP) (RhoA:GTP) {active} => Complex (RhoA*/GTP) (RhoA:GTP) {active} (catalysed by Complex (IL-1RI ligand/IL-1RI/ IL-1RAcP) (IL-1RI ligand:IL-1RI:IL-1RAcP) {active}; Notes by CellDesigner; PMID 10359565)
- IRAK4 + Complex (TIR domain/MyD88) (TIR domain:2xMyD88) => Complex (TIR domain/MyD88/ IRAK4) (TIR domain:2xMyD88:IRAK4 {active}) (association; Notes by CellDesigner; PMID 9430229)
- Complex (PI3K (p110)/PI3K (p85)) (PI3K (p110):PI3K (p85)) => Complex (PI3K (p110)/PI3K(p85)*) (PI3K (p110) {active}:PI3K(p85)) (catalysed by Complex (TLR2/TLR2 ligand) (2xTLR2 {phosphorylated at Y616, phosphorylated at Y761, active}:TLR2 ligand), Complex (GTP/Ras) (GTP:Ras) {active}, Complex (Cdc42/GTP) (Cdc42:GTP) {active}, Complex (Rac1/GTP) (Rac1:GTP) {active}, 2xMyD88 {phosphorylated at Y257}, Complex (IL-1RI ligand/IL-1RI/ IL-1RAcP) (IL-1RI ligand:IL-1RI {phosphorylated at Y479}:IL-1RAcP) {active}, Complex (TLR3/TLR3 ligand) (2xTLR3 {phosphorylated at Y759, phosphorylated at Y858, active}:TLR3 ligand) {active} [vesicle], Complex (Rac1*/GTP) (Rac1:GTP) {active}; Notes by CellDesigner; PMID 11101877, 7629060, 8034624, 10816416, 8645157, 12616480, 15502848, 9821957, 15044087)
- PI4,5-P2 => PI3,4,5-P3 (catalysed by Complex (PI3K (p110)/PI3K(p85)*) (PI3K (p110) {active}:PI3K(p85)); Notes by CellDesigner; PMID 8399352, 10358929, 11395417)
- TOLLIP => TOLLIP (transport; catalysed by PI3,4,5-P3, PI3-P; Notes by CellDesigner; PMID 15140579)
- PDK1 => PDK1 (transport; catalysed by PI3,4,5-P3; Notes by CellDesigner; PMID 9637919)
- Akt => Akt (transport; catalysed by PI3,4,5-P3; Notes by CellDesigner; PMID 12829245)
- BTK => BTK (transport; catalysed by PI3,4,5-P3; possibly catalysed by LPS; Notes by CellDesigner; PMID 15081522, 9159207)
- PDK1 => PDK1 {phosphorylated at S241, active} (catalysed by PDK1; Notes by CellDesigner; PMID 10455013, 12923190)
- PKC_zeta => PKC_zeta {phosphorylated at T410, active} (catalysed by phosphatidyl serine, phosphatidic acid, PDK1 {phosphorylated at S241, active}; Notes by CellDesigner; PMID 9748166, 15210811, 7818462, 11078882, 10021376)
- PKCalpha PKCbeta II => PKCalpha PKCbeta II {phosphorylated at T} (catalysed by PDK1 {phosphorylated at S241, active}; Notes by CellDesigner; PMID 10021376)
- PKC_delta => PKC_delta {phosphorylated at T} (catalysed by PDK1 {phosphorylated at S241, active}; Notes by CellDesigner; PMID 10021376)
- PKC_zeta {phosphorylated at T410, active} => PKC_zeta {phosphorylated at T410, active} (transport; Notes by CellDesigner; PMID 12461784)
- p47phox => p47phox {phosphorylated at S303/4, phosphorylated at S315, phosphorylated at S320, phosphorylated at S328, phosphorylated at S359/70, phosphorylated at S379} (catalysed by PKC_zeta {phosphorylated at T410, active}, PKCalpha * PKCbeta II {phosphorylated at T, phosphorylated at S, active}, PKCdelta {phosphorylated at T, phosphorylated at S643, active}; Notes by CellDesigner; PMID 8626435, 11145703, 14970220, 12056906, 7657821, 15995580)
- hnRNP A1 => hnRNP A1 {phosphorylated at S95, phosphorylated at S192, phosphorylated at S199} (catalysed by PKC_zeta {phosphorylated at T410, active}; Notes by CellDesigner; PMID 7727389)
- hnRNP A1 {phosphorylated at S95, phosphorylated at S192, phosphorylated at S199} catalyses RNA metabolism
- hnRNP A1 {phosphorylated at S95, phosphorylated at S192, phosphorylated at S199} => hnRNP A1 (catalysed by PP2A PP2B; Notes by CellDesigner; PMID 7727389)
- p67phox + Complex (Rac1/GTP) (Rac1:GTP) {active} + p40phox + p47phox {phosphorylated at S303/4, phosphorylated at S315, phosphorylated at S320, phosphorylated at S328, phosphorylated at S359/70, phosphorylated at S379} + Complex (p22phox/gp91phox) (p22phox:gp91phox) [early_phagosome] => Complex (gp91phox/p22phox/ p47phox/Rac1/ GTP/p40phox/ p67phox) (gp91phox:p22phox:p47phox {phosphorylated at S303/4, phosphorylated at S315, phosphorylated at S320, phosphorylated at S328, phosphorylated at S359/70, phosphorylated at S379}:Rac1 {active}:GTP:p40phox:p67phox) {active} [early_phagosome] (association; catalysed by phosphatidic acid; Notes by CellDesigner; PMID 9228059, 15995580, 1922386, 8036496, 10816416)
- Complex (gp91phox/p22phox/ p47phox/Rac1/ GTP/p40phox/ p67phox) (gp91phox:p22phox:p47phox {phosphorylated at S303/4, phosphorylated at S315, phosphorylated at S320, phosphorylated at S328, phosphorylated at S359/70, phosphorylated at S379}:Rac1 {active}:GTP:p40phox:p67phox) {active} [early_phagosome] catalyses ROS production [early_phagosome]
- reduced Trx => oxidized Trx (catalysed by ROS production [early_phagosome]; Notes by CellDesigner; PMID 11728801)
- Complex (reduced Trx/ASK1) (reduced Trx:ASK1) => ASK1 + oxidized Trx (dissociation; catalysed by ROS production [early_phagosome]; Notes by CellDesigner; PMID 11920685, 9564042)
- oxidized Trx => reduced Trx (catalysed by NADPH, Trx reductase; Notes by CellDesigner; PMID 9473519, 9668102)
- reduced Trx + ASK1 => Complex (reduced Trx/ASK1) (reduced Trx:ASK1) (association; Notes by CellDesigner; PMID 11920685, 9564042)
- ASK1 => ASK1 {phosphorylated at T845, active} (catalysed by ASK1; Notes by CellDesigner; PMID 11920685)
- ASK1 {phosphorylated at T845, active} => ASK1 {phosphorylated at T845, phosphorylated at S83} (catalysed by Akt {phosphorylated at T308, phosphorylated at S473, active}; Notes by CellDesigner; PMID 11154276, 12860525)
- PKCalpha PKCbeta II {phosphorylated at T} => PKCalpha PKCbeta II {phosphorylated at T, phosphorylated at S} (catalysed by PKCalpha PKCbeta II {phosphorylated at T}; Notes by CellDesigner; PMID 9013603, 8805373, 9218480, 8749392)
- PKCalpha PKCbeta II {phosphorylated at T, phosphorylated at S} => PKCalpha * PKCbeta II {phosphorylated at T, phosphorylated at S, active} (catalysed by DAG, phosphatidyl serine, Ca2+; Notes by CellDesigner; PMID 10506570)
- PKC_delta {phosphorylated at T} => PKC_delta {phosphorylated at T, phosphorylated at S643} (catalysed by PKC_delta {phosphorylated at T}; Notes by CellDesigner; PMID 9305920)
- PKC_delta {phosphorylated at T, phosphorylated at S643} => PKCdelta {phosphorylated at T, phosphorylated at S643, active} (catalysed by phosphatidyl serine, DAG; Notes by CellDesigner; PMID 10506570)
- Akt => Akt {phosphorylated at S473} (possibly catalysed by Akt, PDK2; Notes by CellDesigner; PMID 12829245)
- BTK => BTK {phosphorylated at Y551} (possibly catalysed by Src kinases {active}; Notes by CellDesigner; PMID 9188445, 7515809, 10565609, 14515267, 9151903)
- BTK {phosphorylated at Y551} => BTK (catalysed by PP1; Notes by CellDesigner; PMID 10565609)
- BTK {phosphorylated at Y551} => BTK {phosphorylated at Y223, phosphorylated at Y551, active} (catalysed by BTK {phosphorylated at Y551}; Notes by CellDesigner; PMID 15081522)
- Vav1 => Vav1 {phosphorylated at Y174, active} (catalysed by BTK {phosphorylated at Y223, phosphorylated at Y551, active}, src-related tyrosine kinase {active}; Notes by CellDesigner; PMID 14749335, 8990121, 9201297)
- PLC_gamma => PLC_gamma {phosphorylated, active} (catalysed by BTK {phosphorylated at Y223, phosphorylated at Y551, active}; Notes by CellDesigner; PMID 15081522, 14555292, 15064239)
- BTK {phosphorylated at Y223, phosphorylated at Y551, active} => BTK {phosphorylated at Y223, phosphorylated at Y551, ubiquitinated} (catalysed by c-Cbl {phosphorylated, active}; Notes by CellDesigner; PMID 7629518, 12771181, 15081522)
- PI4,5-P2 => IP3 + DAG (dissociation; catalysed by PLC_gamma {phosphorylated, active}, PLCbeta II {active}; Notes by CellDesigner; PMID 9182519)
- DAG => phosphatidic acid (catalysed by DAG kinase {active}; Notes by CellDesigner; PMID 10206945, 8312127)
- PI(4)P5K => PI(4)P5K {active} (catalysed by Complex (RhoA/GTP) (RhoA:GTP) {active}, Complex (Rac1/GTP) (Rac1:GTP) {active}, phosphatidic acid; Notes by CellDesigner; PMID 8868471, 7629060, 1313792, 10816416)
- Raf-1 => Raf-1 (catalysed by Complex (Ras/GTP/ TLR9/TLR9 ligand) (Ras {active}:GTP:2xTLR9 {active}:TLR9 ligand); possibly catalysed by phosphatidic acid; Notes by CellDesigner; PMID 12127063, 8626548)
- phosphatidic acid => DAG (catalysed by phosphatidic acid phosphatase; Notes by CellDesigner; PMID 8312127)
- PI4-P => PI4,5-P2 (catalysed by PI(4)P5K {active}; Notes by CellDesigner; PMID 10358929)
- PI4,5-P2 => PI3,4,5-P3 (uncertain step; Notes by CellDesigner; PMID 15081522)
- Raf-1 => Raf-1 {phosphorylated at S338, phosphorylated at S341} (catalysed by c-Src {active}, PAK1 {phosphorylated at T423, active}; Notes by CellDesigner; PMID 9351825)
- Raf-1 {phosphorylated at S338, phosphorylated at S341} => Raf-1 {phosphorylated at S338, phosphorylated at Y341} (Notes by CellDesigner; PMID 12127063)
- Raf-1 {phosphorylated at S338, phosphorylated at Y341} => Raf-1 {phosphorylated at S338, phosphorylated at Y341, phosphorylated at T491, phosphorylated at S494, active} (uncertain step; Notes by CellDesigner; PMID 12551923)
- Raf-1 {phosphorylated at S338, phosphorylated at Y341, phosphorylated at T491, phosphorylated at S494, active} => Raf-1 {phosphorylated at S338, phosphorylated at S259, phosphorylated at Y341, phosphorylated at T491, phosphorylated at S494} (catalysed by Akt {phosphorylated at T308, phosphorylated at S473, active}; Notes by CellDesigner; PMID 10576742, 11443134)
- Raf-1 {phosphorylated at S338, phosphorylated at Y341, phosphorylated at T491, phosphorylated at S494, active} + ERK1 ERK2 + Complex (KSR1/MKK1) (KSR1:MKK1) => Complex (KSR1/MKK1/ Raf-1/ERK1 ERK2) (KSR1:MKK1:Raf-1 {phosphorylated at S338, phosphorylated at Y341, phosphorylated at T491, phosphorylated at S494, active}:ERK1 ERK2) (association; Notes by CellDesigner; PMID 12932319, 12127063)
- Raf-1 {phosphorylated at S338, phosphorylated at S259, phosphorylated at Y341, phosphorylated at T491, phosphorylated at S494} => Raf-1 {phosphorylated at S259} (uncertain step)
- Raf-1 {phosphorylated at S259} + 14-3-3 => Complex (Raf-1/14-3-3) (Raf-1 {phosphorylated at S259}:14-3-3) (association; Notes by CellDesigner; PMID 12932319, 12127063)
- Complex (Raf-1/14-3-3) (Raf-1 {phosphorylated at S259}:14-3-3) => Raf-1 + 14-3-3 (dissociation; catalysed by Complex (PP2A B subunit/PP2A C subunit/ PP2A A subunit) (PP2A B subunit:PP2A C subunit:PP2A A subunit) {active}; Notes by CellDesigner; PMID 12932319, 12127063)
- KSR1 {phosphorylated at S392} + 14-3-3 + MKK1 => Complex (14-3-3/KSR1/ MKK1) (14-3-3:KSR1 {phosphorylated at S392}:MKK1) (association; Notes by CellDesigner; PMID 12932319)
- Complex (14-3-3/KSR1/ MKK1) (14-3-3:KSR1 {phosphorylated at S392}:MKK1) => Complex (KSR1/MKK1) (KSR1:MKK1) + 14-3-3 (dissociation; catalysed by Complex (PP2A B subunit/PP2A C subunit/ PP2A A subunit) (PP2A B subunit:PP2A C subunit:PP2A A subunit) {active}; Notes by CellDesigner; PMID 12932319)
- Raf-1 => Raf-1 {phosphorylated at S259} (catalysed by Akt {phosphorylated at T308, phosphorylated at S473, active}; Notes by CellDesigner; PMID 12127063)
- Complex (KSR1/MKK1/ Raf-1/ERK1 ERK2) (KSR1:MKK1:Raf-1 {phosphorylated at S338, phosphorylated at Y341, phosphorylated at T491, phosphorylated at S494, active}:ERK1 ERK2) => Complex (ERK1 ERK2/MKK1/ Raf-1/KSR1) (ERK1 ERK2:MKK1 {phosphorylated at S298}:Raf-1 {phosphorylated at S338, phosphorylated at Y341, phosphorylated at T491, phosphorylated at S494, active}:KSR1) (catalysed by PAK1 {phosphorylated at T423, active}; Notes by CellDesigner; PMID 9351825)
- Complex (ERK1 ERK2/MKK1/ Raf-1/KSR1) (ERK1 ERK2:MKK1 {phosphorylated at S298}:Raf-1 {phosphorylated at S338, phosphorylated at Y341, phosphorylated at T491, phosphorylated at S494, active}:KSR1) => Complex (KSR1/MKK1/ Raf-1/ERK1 ERK2) (KSR1:MKK1 {phosphorylated at S218, phosphorylated at S222, phosphorylated at S298, active}:Raf-1 {phosphorylated at S338, phosphorylated at Y341, phosphorylated at T491, phosphorylated at S494, active}:ERK1 ERK2) (catalysed by Complex (ERK1 ERK2/MKK1/ Raf-1/KSR1) (ERK1 ERK2:MKK1 {phosphorylated at S298}:Raf-1 {phosphorylated at S338, phosphorylated at Y341, phosphorylated at T491, phosphorylated at S494, active}:KSR1); Notes by CellDesigner; PMID 9351825)
- Complex (KSR1/MKK1/ Raf-1/ERK1 ERK2) (KSR1:MKK1 {phosphorylated at S218, phosphorylated at S222, phosphorylated at S298, active}:Raf-1 {phosphorylated at S338, phosphorylated at Y341, phosphorylated at T491, phosphorylated at S494, active}:ERK1 ERK2) => Complex (KSR1/MKK1/ Raf-1/ERK1 ERK2) (KSR1:MKK1 {phosphorylated at S218, phosphorylated at S222, phosphorylated at S298, active}:Raf-1 {phosphorylated at S338, phosphorylated at Y341, phosphorylated at T491, phosphorylated at S494, active}:ERK1 ERK2 {phosphorylated at T183, phosphorylated at Y185, active}) (catalysed by Complex (KSR1/MKK1/ Raf-1/ERK1 ERK2) (KSR1:MKK1 {phosphorylated at S218, phosphorylated at S222, phosphorylated at S298, active}:Raf-1 {phosphorylated at S338, phosphorylated at Y341, phosphorylated at T491, phosphorylated at S494, active}:ERK1 ERK2); Notes by CellDesigner; PMID 8393135, 1411546)
- Complex (KSR1/MKK1/ Raf-1/ERK1 ERK2) (KSR1:MKK1 {phosphorylated at S218, phosphorylated at S222, phosphorylated at S298, active}:Raf-1 {phosphorylated at S338, phosphorylated at Y341, phosphorylated at T491, phosphorylated at S494, active}:ERK1 ERK2 {phosphorylated at T183, phosphorylated at Y185, active}) => Complex (Raf-1/MKK1/ KSR1) (Raf-1 {phosphorylated at S338, phosphorylated at Y341, phosphorylated at T491, phosphorylated at S494, active}:MKK1 {phosphorylated at S218, phosphorylated at S222, phosphorylated at S298, active}:KSR1) + ERK1 ERK2 {phosphorylated at T183, phosphorylated at Y185, active} (dissociation)
- IP3R [endoplasmic_reticulum] => IP3R {active} [endoplasmic_reticulum] (catalysed by IP3; Notes by CellDesigner; PMID 15189149)
- IP3R {active} [endoplasmic_reticulum] => IP3R [endoplasmic_reticulum] (Notes by CellDesigner; PMID 15189149)
- Ca2+ [endoplasmic_reticulum] => Ca2+ (transport; catalysed by IP3R {active} [endoplasmic_reticulum]; Notes by CellDesigner; PMID 15189149)
- DAG kinase => DAG kinase {active} (catalysed by Complex (Rac1/GTP) (Rac1:GTP) {active}; possibly catalysed by Ca2+; Notes by CellDesigner; PMID 9447972, 9438377, 10816416)
- Ca2+ => Ca2+ [endoplasmic_reticulum] (transport; catalysed by SERCA {phosphorylated at S, active} [endoplasmic_reticulum]; Notes by CellDesigner; PMID 7929371)
- CaM => CaM (catalysed by Ca2+; Notes by CellDesigner; PMID 3281652)
- Ca2+ + calpain => Complex (calpain/Ca2+) (calpain:Ca2+) {active} (association; Notes by CellDesigner; PMID 9116760)
- CaM + CaMKII => Complex (CaM*/CaMKII) (CaM:CaMKII) (association; Notes by CellDesigner; PMID 2539803)
- Complex (CaM*/CaMKII) (CaM:CaMKII) => Complex (CaM*/CaMKII) (CaM:CaMKII {phosphorylated at T286}) {active} (catalysed by Complex (CaM*/CaMKII) (CaM:CaMKII); Notes by CellDesigner; PMID 14652114, 9452388)
- SERCA [endoplasmic_reticulum] => SERCA {phosphorylated at S, active} [endoplasmic_reticulum] (catalysed by Complex (CaM*/CaMKII) (CaM:CaMKII {phosphorylated at T286}) {active}; Notes by CellDesigner; PMID 7929371)
- Complex (CaM*/CaMKII) (CaM:CaMKII {phosphorylated at T286}) {active} => Complex (CaM*/CaMKII) (CaM:CaMKII {phosphorylated at T286}) {active} (transport)
- BTK {phosphorylated at Y223, phosphorylated at Y551, ubiquitinated} => (degraded)
- Complex (RhoA*/GTP) (RhoA:GTP) {active} catalyses actin organization (Notes by CellDesigner; PMID 10359565)
- IL-1_alpha => IL-1_alpha [cytoplasm] (transport)
- IL-1_alpha [cytoplasm] => IL-1RI ligand [cytoplasm]
- IL-1_beta gene => IL-1_beta mRNA
- IL-1_beta mRNA => pre IL-1_beta (several steps)
- pre IL-1_beta => IL-1_beta (catalysed by ICE; Notes by CellDesigner; PMID 2787508, 1574116, 1373520, 7499244)
- IL-1_beta => IL-1_beta [cytoplasm] (transport)
- IL-1_beta [cytoplasm] => IL-1RI ligand [cytoplasm]
- IL-1ra gene => IL-1ra (several steps)
- 2xCREB + CRE site gene => Complex (CRE site/CREB) (CRE site gene:2xCREB) (association; Notes by CellDesigner; PMID 11013247, 8662719)
- HSP27 => HSP27 {phosphorylated at S15, phosphorylated at S78, phosphorylated at S82} (catalysed by MAPKAPK2 {phosphorylated at T334, phosphorylated at T338, active}; Notes by CellDesigner; PMID 1332886)
- HSP25 => HSP25 {phosphorylated at S15, phosphorylated at S86} (catalysed by MAPKAPK2 {phosphorylated at T334, phosphorylated at T338, active}; Notes by CellDesigner; PMID 1332886)
- MSK1 {phosphorylated at S360, phosphorylated at T581} => MSK1 {phosphorylated at S360, phosphorylated at T581, phosphorylated at S212, phosphorylated at S376, phosphorylated at S381, active} (catalysed by MSK1 {phosphorylated at S360, phosphorylated at T581}; Notes by CellDesigner; PMID 15568999)
- histone H3 => histone H3 {phosphorylated at S10} (catalysed by MSK1 {phosphorylated at S360, phosphorylated at T581, phosphorylated at S212, phosphorylated at S376, phosphorylated at S381, active}; Notes by CellDesigner; PMID 10469656)
- HMG-14 => HMG-14 {phosphorylated at S6} (catalysed by MSK1 {phosphorylated at S360, phosphorylated at T581, phosphorylated at S212, phosphorylated at S376, phosphorylated at S381, active}; Notes by CellDesigner; PMID 10469656)
- histone H3 {phosphorylated at S10} catalyses transcription
- HMG-14 {phosphorylated at S6} catalyses transcription
- p38beta 2MAPK {phosphorylated at T180, phosphorylated at Y182, active} => p38beta 2MAPK {phosphorylated at T180, phosphorylated at Y182, active} (transport)
- MKK3 {phosphorylated at S189, phosphorylated at T193, active} => MKK3 {phosphorylated at S189, phosphorylated at T193, active} (transport; Notes by CellDesigner; PMID 9768359)
- JNK => JNK {phosphorylated at Y185} (catalysed by MKK4 {phosphorylated at S221, phosphorylated at T225, active}; Notes by CellDesigner; PMID 11129660)
- JNK {phosphorylated at Y185} => JNK {phosphorylated at T183, phosphorylated at Y185, active} (catalysed by MKK7 {phosphorylated, active}; Notes by CellDesigner; PMID 11129660)
- JNK {phosphorylated at T183, phosphorylated at Y185, active} => JNK {phosphorylated at T183, phosphorylated at Y185, active} (transport; Notes by CellDesigner; PMID 9195981, 15093613, 9069263)
- Complex (Ubc13/Uev1A/ TRAF6/TAB2 TAB3/ TAK1/TAB1) (Ubc13:Uev1A:2xTRAF6 {ubiquitinated}:TAB2 TAB3 {phosphorylated, ubiquitinated}:TAK1 {phosphorylated, phosphorylated at T187, active}:TAB1 {phosphorylated at S423, phosphorylated at S431}) => Complex (Ubc13/Uev1A/ TRAF6/TAB2 TAB3/ TAK1/TAB1) (Ubc13:Uev1A:2xTRAF6 {ubiquitinated}:TAB2 TAB3 {phosphorylated, ubiquitinated}:TAK1 {phosphorylated}:TAB1 {phosphorylated at S423, phosphorylated at S431}) (possibly catalysed by Complex (Ubc13/Uev1A/ TRAF6/TAB2 TAB3/ TAK1/TAB1) (Ubc13:Uev1A:2xTRAF6 {ubiquitinated}:TAB2 TAB3 {phosphorylated, ubiquitinated}:TAK1 {phosphorylated, phosphorylated at T187, active}:TAB1 {phosphorylated at S423, phosphorylated at S431}), PP2Cbeta -1, PP2C_epsilon; Notes by CellDesigner; PMID 15590691)
- Complex (IKK_alpha/IKK_beta/ IKK_gamma) (2xIKK_alpha:2xIKK_beta {phosphorylated at S177, phosphorylated at S181}:4xIKK_gamma) {active} => Complex (IKK_gamma/IKK_alpha/ IKK_beta) (4xIKK_gamma:2xIKK_alpha:2xIKK_beta {phosphorylated at S177, phosphorylated at S181, phosphorylated}) (catalysed by Complex (IKK_alpha/IKK_beta/ IKK_gamma) (2xIKK_alpha:2xIKK_beta {phosphorylated at S177, phosphorylated at S181}:4xIKK_gamma) {active}; Notes by CellDesigner; PMID 10195894)
- Akt {phosphorylated at T308, phosphorylated at S473} => Akt {phosphorylated at T308, phosphorylated at S473, active} (transport; Notes by CellDesigner; PMID 12829245)
- Akt {phosphorylated at T308, phosphorylated at S473, active} => Akt {phosphorylated at T308, phosphorylated at S473, active} (transport; Notes by CellDesigner; PMID 10899305)
- Complex (IRAK1/TRAF6/ MEKK3/TIFA/ Ubc13/Uev1A) (IRAK1 {phosphorylated at T209, phosphorylated at T387, ubiquitinated}:2xTRAF6 {ubiquitinated}:MEKK3 {active}:TIFA:Ubc13:Uev1A) => Complex (TRAF6/MEKK3/ IRAK1/TIFA/ Ubc13/Uev1A) (2xTRAF6 {ubiquitinated}:MEKK3 {phosphorylated}:IRAK1 {phosphorylated at T209, phosphorylated at T387, ubiquitinated}:TIFA:Ubc13:Uev1A) (uncertain step; catalysed by Akt {phosphorylated at T308, phosphorylated at S473, active}; Notes by CellDesigner; PMID 11387313, 12860525)